Text mining of the figure suggests these Homo sapiens genes: TGFB2, TGFBR2, TGFB1, TGFB3, TF, SMAD4, SMAD3, SMAD2

Caption: TGF-β signaling pathway inhibitors under development for potential cancer therapy. (blue line box) Antisense molecules inhibit TGF-β synthesis; (black line box) monoclonal antibodies, soluble receptors and anti-receptor monoclonal antibodies inhibit ligand-receptor interaction; (red line box) receptor kinase inhibitors and peptide aptamers (purple line box) inhibit signal transduction.
Paper: Targeting the Transforming Growth Factor-β Signaling in Cancer Therapy. Yhun Yhong Sheen, et al. Biomol Ther (Seoul). 2013 Sep 30;21(5):323-331. PMC3825194, Fig. 4
Pathway figure: TGFB signaling pathway inhibitors under development for potential cancer therapy
